1-hexadecanoyl-sn-glycero-3-phosphoethanolamine + (5Z,8Z,11Z,14Z)-eicosatetraenoyl-CoA = 1-hexadecanoyl-2-(5Z,8Z,11Z,14Z-eicosatetraenoyl)-sn-glycero-3-phosphoethanolamine + CoA
Rhea reaction RHEA:36023

Left side:
- 1-hexadecanoyl-sn-glycero-3-phosphoethanolamine [1-hexadecanoyl-sn-glycero-3-phosphoethanolamine zwitterion]: CHEBI:73004; formula C21H44NO7P, charge 0; SMILES CCCCCCCCCCCCCCCC(=O)OC[C@@H](O)COP(=O)([O-])OCC[NH3+]
- (5Z,8Z,11Z,14Z)-eicosatetraenoyl-CoA [arachidonoyl-CoA(4−)]: CHEBI:57368; formula C41H62N7O17P3S, charge -4; SMILES CCCCC/C=C\C/C=C\C/C=C\C/C=C\CCCC(=O)SCCNC(=O)CCNC(=O)[C@H](O)C(C)(C)COP(=O)([O-])OP(=O)([O-])OC[C@H]1O[C@@H](n2cnc3c(N)ncnc32)[C@H](O)[C@@H]1OP(=O)([O-])[O-]
Right side:
- 1-hexadecanoyl-2-(5Z,8Z,11Z,14Z-eicosatetraenoyl)-sn-glycero-3-phosphoethanolamine [1-hexadecanoyl-2-(5Z,8Z,11Z,14Z-icosatetraenoyl)-sn-glycero-3-phosphoethanolamine zwitterion]: CHEBI:73009; formula C41H74NO8P, charge 0; SMILES CCCCC/C=C\C/C=C\C/C=C\C/C=C\CCCC(=O)O[C@H](COC(=O)CCCCCCCCCCCCCCC)COP(=O)([O-])OCC[NH3+]
- CoA [coenzyme A(4−)]: CHEBI:57287; formula C21H32N7O16P3S, charge -4; SMILES CC(C)(COP(=O)([O-])OP(=O)([O-])OC[C@H]1O[C@@H](n2cnc3c(N)ncnc32)[C@H](O)[C@@H]1OP(=O)([O-])[O-])[C@@H](O)C(=O)NCCC(=O)NCCS
Reaction SMILES (left to right): CCCCCCCCCCCCCCCC(=O)OC[C@@H](O)COP(=O)([O-])OCC[NH3+].CCCCC/C=C\C/C=C\C/C=C\C/C=C\CCCC(=O)SCCNC(=O)CCNC(=O)[C@H](O)C(C)(C)COP(=O)([O-])OP(=O)([O-])OC[C@H]1O[C@@H](N2C=NC3=C2N=CN=C3N)[C@H](O)[C@@H]1OP(=O)([O-])[O-]>>CCCCC/C=C\C/C=C\C/C=C\C/C=C\CCCC(=O)O[C@H](COC(=O)CCCCCCCCCCCCCCC)COP(=O)([O-])OCC[NH3+].CC(C)(COP(=O)([O-])OP(=O)([O-])OC[C@H]1O[C@@H](N2C=NC3=C2N=CN=C3N)[C@H](O)[C@@H]1OP(=O)([O-])[O-])[C@@H](O)C(=O)NCCC(=O)NCCS
Status: approved, chemically balanced.
Gene Ontology function: GO:0106262 1-acylglycerophosphoethanolamine O-acyltransferase activity
Specific form of: a 1-acyl-sn-glycero-3-phosphoethanolamine + an acyl-CoA = a 1,2-diacyl-sn-glycero-3-phosphoethanolamine + CoA (RHEA:32995)

Enzymes curated in Swiss-Prot (4 proteins, 4 organisms):
- Homo sapiens (Human): LPCAT3, Lysophospholipid acyltransferase 5 (Q6P1A2; physiological direction left-to-right; experimental; PMID:18772128)
- Mus musculus (Mouse): Lpcat3, Lysophospholipid acyltransferase 5 (Q91V01; physiological direction left-to-right; experimental; PMID:18287005)
- Bos taurus (Bovine): LPCAT3, Lysophospholipid acyltransferase 5 (Q3SZL3; physiological direction left-to-right; by similarity)
- Rattus norvegicus (Rat): Lpcat3, Lysophospholipid acyltransferase 5 (Q5FVN0; physiological direction left-to-right; by similarity)

Literature: PMID:32204912, PMID:18772128, PMID:18287005
